Text mining of the figure suggests these Homo sapiens genes: IFNAR1, CXCL10, IFNAR2, STAT3, CD4, MTOR, PTEN, FOXP3, TOX, LAG3

Caption: Mitophagy-mediated PD-L1 driven immune evasion. A. overactivated mitochondria promote PD-L1 transcription and expression via the STAT3 and NF-κB pathways. Autophagy-driven metabolic reprogramming in these mitochondria suppresses oxidative phosphorylation and shifts cellular metabolism toward glycolysis, stabilizing HIF-1α and activating STAT3 and NF-κB, thereby directly enhancing PD-L1 transcription and increasing PD-L1 expression; B. impaired mitophagy promotes PD-L1 transcription and expression via the cGAS-STING and interferon signaling pathways. Defective mitophagy leads to the cytoplasmic accumulation of mtROS and mtDNA, which activates the cGAS-STING pathway and enhances the TBK1–IRF3 phosphorylation cascade, inducing type I interferons and pro-inflammatory cytokines. These type I interferons act through autocrine or paracrine signaling on tumor cells, activating the JAK-STAT pathway to drive PD-L1 transcription; C. activation of the PD-1/PD-L1 axis establishes a multi-level tumor immune evasion network. PD-L1 engages PD-1 on activated T cells, triggering SHP-2 mediated inhibition of TCR/PI3K-AKT signaling, which diminishes T cell proliferation and effector cytokine secretion, induces co-expression of TIM-3 and LAG-3, and drives T cells toward exhaustion. This exhausted phenotype is further reinforced by aberrant activation of transcription factors such as TOX and NR4A. PD-1/PD-L1 signaling also suppresses antigen presentation and immune cell function by promoting iTreg generation, Breg differentiation, TAM M2 polarization, and by inhibiting DC maturation and NK cell degranulation, collectively establishing a systemic immunosuppressive network
Paper: Mitophagy-driven multidimensional regulation of tumor immune evasion and context-dependent therapeutic strategies. Xinyi Tan, et al. J Transl Med. 2026;24(NA). PMC12964651, F3
Pathway figure: Mitophagy-mediated PD-L1 driven immune evasion
